Caption: Speculated indole metabolic pathway degraded by Acinetobacter pittii L1. The gray, white, blue, and red balls are carbon, hydrogen, nitrogen, and oxygen atoms, respectively.
Paper: Analysis of the Metabolites of Indole Degraded by an Isolated Acinetobacter pittii L1. Zuoyi Yang, et al. Biomed Res Int. 2017;2017:2564363. PMC5748082, F6
Pathway figure: Speculated indole metabolic pathway degraded by Acinetobacter pittii L1
